1,4-dihydroxy-2-naphthoate biosynthesis in Escherichia coli (strain SE11)

Class: Quinol/quinone metabolism

Sub-pathway: 1,4-dihydroxy-2-naphthoate from chorismate
Step 2 of 7: 2-succinyl-5-enolpyruvyl-6-hydroxy-3-cyclohexene-1-carboxylate synthase, gene menD (ECSE_2524), UniProt B6I7K8, EC 2.2.1.9
  isochorismate + 2-oxoglutarate + H(+) = 5-enolpyruvoyl-6-hydroxy-2-succinyl-cyclohex-3-ene-1-carboxylate + CO2 [RHEA:25593]
  Cofactors: Mg(2+), Mn(2+), thiamine diphosphate
  Evidence for the pathway: by sequence model
Step 3 of 7: 2-succinyl-6-hydroxy-2,4-cyclohexadiene-1-carboxylate synthase, gene menH (ECSE_2523), UniProt B6I7K7, EC 4.2.99.20
  5-enolpyruvoyl-6-hydroxy-2-succinyl-cyclohex-3-ene-1-carboxylate = (1R,6R)-6-hydroxy-2-succinyl-cyclohexa-2,4-diene-1-carboxylate + pyruvate [RHEA:25597]
  Function: Catalyzes a proton abstraction reaction that results in 2,5-elimination of pyruvate from 2-succinyl-5-enolpyruvyl-6-hydroxy-3-cyclohexene-1-carboxylate (SEPHCHC) and the formation of 2-succinyl-6-hydroxy-2,4-cyclohexadiene-1-carboxylate (SHCHC).
  Evidence for the pathway: by sequence model
Step 4 of 7: o-succinylbenzoate synthase, gene menC (ECSE_2521), UniProt B6I7K5, EC 4.2.1.113
  (1R,6R)-6-hydroxy-2-succinyl-cyclohexa-2,4-diene-1-carboxylate = 2-succinylbenzoate + H2O [RHEA:10196]
  Cofactors: a divalent metal cation
  Function: Converts 2-succinyl-6-hydroxy-2,4-cyclohexadiene-1-carboxylate (SHCHC) to 2-succinylbenzoate (OSB).
  Evidence for the pathway: by sequence model
